SERPINE1 (serpin peptidase inhibitor, clade E (nexin, plasminogen activator inhibitor type 1), member 1)
Signalling relations curated in SPIKE. Organism: Homo sapiens.

Upstream: E2F1 activates (+) SERPINE1 by transcription regulation. Generated from Curie catalysis cre986 and reaction () [Calzone 2008, PMID 18319725]
Upstream: TP53 activates (+) SERPINE1 by transcription regulation. Automated transfer [Riley 2008, PMID 18431400]
Upstream: PROC activates (+) SERPINE1. Extracted automatically from Kegg XML filespath:hsa04610
Upstream: HIF-1 activates (+) SERPINE1 by transcription regulation [Hirota 2002, PMID 14517667]
Upstream: HIF1A/ARNT regulates (effect not stated) SERPINE1 by transcription regulation [Fink 2002, PMID 11877282]
Upstream: NFIA regulates (effect not stated) SERPINE1 by transcription regulation [Riccio 1992, PMID 1549130]
Downstream: SERPINE1 inhibits (-) PLAU. Extracted automatically from Kegg XML filespath:hsa04610
Downstream: SERPINE1 inhibits (-) PLAT. Extracted automatically from Kegg XML filespath:hsa04610
Interacts with: IGFBP5 (IP) [PMID 16713569]; LRP2 (IP) [PMID 16713569]; PLG (IP) [PMID 16713569]; UBQLN4 (IP) [PMID 16713569]; PLAT (IP) [PMID 16713569]; VTN (IP) [PMID 12808446, 16713569]; F2 (IP) [PMID 16713569]; ORM1 (IP) [PMID 16272158, 16713569]; ELANE (IP) [PMID 16713569]; THBD (IP) [PMID 16713569]; LRP1 (IP) [PMID 16713569]